RHEA:60128: 17beta-estradiol 17-O-(beta-D-glucuronate)(in) + ATP + H2O = 17beta-estradiol 17-O-(beta-D-glucuronate)(out) + ADP + phosphate + H(+)

Participants:
- 17beta-estradiol 17-O-(beta-D-glucuronate) [17β-estradiol 17-glucosiduronate] (inside): CHEBI:82961; formula C24H31O8, charge -1; SMILES C[C@]12CC[C@@H]3c4ccc(O)cc4CC[C@H]3[C@@H]1CC[C@@H]2O[C@@H]1O[C@H](C(=O)[O-])[C@@H](O)[C@H](O)[C@H]1O
- ATP [ATP(4−)]: CHEBI:30616; formula C10H12N5O13P3, charge -4; SMILES Nc1ncnc2c1ncn2[C@@H]1O[C@H](COP(=O)([O-])OP(=O)([O-])OP(=O)([O-])[O-])[C@@H](O)[C@H]1O
- H2O [water]: CHEBI:15377; formula H2O, charge 0; SMILES O
- 17beta-estradiol 17-O-(beta-D-glucuronate) [17β-estradiol 17-glucosiduronate] (outside): CHEBI:82961; formula C24H31O8, charge -1; SMILES C[C@]12CC[C@@H]3c4ccc(O)cc4CC[C@H]3[C@@H]1CC[C@@H]2O[C@@H]1O[C@H](C(=O)[O-])[C@@H](O)[C@H](O)[C@H]1O
- ADP [ADP(3−)]: CHEBI:456216; formula C10H12N5O10P2, charge -3; SMILES Nc1ncnc2c1ncn2[C@@H]1O[C@H](COP(=O)([O-])OP(=O)([O-])[O-])[C@@H](O)[C@H]1O
- phosphate [hydrogenphosphate]: CHEBI:43474; formula HO4P, charge -2; SMILES O=P([O-])([O-])O
- H(+) [hydron]: CHEBI:15378; formula H, charge 1; SMILES [H+]
Reaction SMILES (left to right): [H][C@@]12CCC3=C(C=CC(O)=C3)[C@@]1([H])CC[C@]1(C)[C@@H](O[C@@H]3O[C@H](C(=O)[O-])[C@@H](O)[C@H](O)[C@H]3O)CC[C@@]21[H].NC1=NC=NC2=C1N=CN2[C@@H]1O[C@H](COP(=O)([O-])OP(=O)([O-])OP(=O)([O-])[O-])[C@@H](O)[C@H]1O.[H]O[H]>>[H][C@@]12CCC3=C(C=CC(O)=C3)[C@@]1([H])CC[C@]1(C)[C@@H](O[C@@H]3O[C@H](C(=O)[O-])[C@@H](O)[C@H](O)[C@H]3O)CC[C@@]21[H].NC1=NC=NC2=C1N=CN2[C@@H]1O[C@H](COP(=O)([O-])OP(=O)([O-])[O-])[C@@H](O)[C@H]1O.O=P([O-])([O-])O.[H+]
Status: approved, transport across a membrane, chemically balanced.
Specific form of: a beta-D-glucuronoside(in) + ATP + H2O = a beta-D-glucuronoside(out) + ADP + phosphate + H(+) (RHEA:86935)

Enzymes curated in Swiss-Prot (27 proteins, 10 organisms):
- Homo sapiens (Human): ABCC3, ATP-binding cassette sub-family C member 3 (O15438; physiological direction left-to-right; experimental; PMID:11581266, PMID:15083066, PMID:37485728); ABCC4, ATP-binding cassette sub-family C member 4 (O15439; physiological direction left-to-right; experimental; PMID:11856762, PMID:26721430); ABCC1, ATP-binding cassette sub-family C member 1 (P33527; physiological direction left-to-right; experimental; PMID:16230346, PMID:8640791, PMID:9281595); ABCC10, ATP-binding cassette sub-family C member 10 (Q5T3U5; physiological direction left-to-right; experimental; PMID:12527806, PMID:23087055); ABCC2, ATP-binding cassette sub-family C member 2 (Q92887; physiological direction left-to-right; experimental; PMID:10220572, PMID:11500505); ABCC11, ATP-binding cassette sub-family C member 11 (Q96J66; physiological direction left-to-right; experimental; PMID:15537867); ABCG2, Broad substrate specificity ATP-binding cassette transporter ABCG2 (Q9UNQ0; physiological direction left-to-right; experimental; PMID:12682043)
- Oryctolagus cuniculus (Rabbit): ABCC2, ATP-binding cassette sub-family C member 2 (Q28689; physiological direction left-to-right; experimental; PMID:9614209)
- Rattus norvegicus (Rat): Abcc4, ATP-binding cassette subfamily C member 4 (F1M3J4; physiological direction left-to-right; by similarity); Abcc3, ATP-binding cassette sub-family C member 3 (O88563; physiological direction left-to-right; experimental; PMID:10644759); Abcc2, ATP-binding cassette sub-family C member 2 (Q63120; physiological direction left-to-right; experimental; PMID:10220572, PMID:11306690); Abcg2, Broad substrate specificity ATP-binding cassette transporter ABCG2 (Q80W57; physiological direction left-to-right; by similarity); Abcc1, ATP-binding cassette sub-family C member 1 (Q8CG09; physiological direction left-to-right; by similarity)
- Bos taurus (Bovine): ABCC4, ATP-binding cassette sub-family C member 4 (A0AAA9T569; by similarity); ABCG2, Broad substrate specificity ATP-binding cassette transporter ABCG2 (Q4GZT4; physiological direction left-to-right; by similarity); ABCC1, ATP-binding cassette sub-family C member 1 (Q8HXQ5; physiological direction left-to-right; by similarity)
- Canis lupus familiaris (Dog) (Canis familiaris): ABCC1, ATP-binding cassette sub-family C member 1 (Q6UR05; physiological direction left-to-right; by similarity)
- Gallus gallus (Chicken): ABCC1, Multidrug resistance-associated protein 1 (Q5F364; physiological direction left-to-right; by similarity)
- Macaca fascicularis (Crab-eating macaque) (Cynomolgus monkey): ABCC1, ATP-binding cassette sub-family C member 1 (Q864R9; physiological direction left-to-right; by similarity)
- Macaca mulatta (Rhesus macaque): ABCG2, Broad substrate specificity ATP-binding cassette transporter ABCG2 (Q5MB13; physiological direction left-to-right; by similarity)
- Mus musculus (Mouse): Abcc3, ATP-binding cassette sub-family C member 3 (B2RX12; physiological direction left-to-right; by similarity); Abcc4, ATP-binding cassette sub-family C member 4 (E9Q236; physiological direction left-to-right; by similarity); Abcc1, ATP-binding cassette sub-family C member 1 (O35379; physiological direction left-to-right; by similarity); Abcg2, Broad substrate specificity ATP-binding cassette transporter ABCG2 (Q7TMS5; physiological direction left-to-right; by similarity); Abcc10, ATP-binding cassette sub-family C member 10 (Q8R4P9; physiological direction left-to-right; by similarity); Abcc2, ATP-binding cassette sub-family C member 2 (Q8VI47; physiological direction left-to-right; by similarity)
- Sus scrofa (Pig): ABCG2, Broad substrate specificity ATP-binding cassette transporter ABCG2 (Q8MIB3; physiological direction left-to-right; by similarity)

Literature: PMID:26721430, PMID:11500505, PMID:12682043, PMID:8640791, PMID:15537867, PMID:11306690, PMID:9281595, PMID:11447229
